MNXR203097: reaction in the MetaNetX namespace

Reaction: UDP (MNXM1102128) + 5-epi-5-F2t-IsoP-glucuronide (MNXM1410669) + H(+) (MNXM1) = UDP-alpha-D-glucuronate (MNXM1104890) + 5-epi-5-F2t-IsoP (MNXM38109)
Mass and charge balanced.
Compounds:
- UDP (MNXM1102128; chebi:58223), C9H11N2O12P2, charge -3, SMILES O=C1C=CN([C@@H]2O[C@H](COP(=O)([O-])OP(=O)([O-])[O-])[C@@H](O)[C@H]2O)C(=O)N1
- 5-epi-5-F2t-IsoP-glucuronide (MNXM1410669; chebi:229788), C26H40O11, charge -2, SMILES CCCCC/C=C\C[C@@H]1[C@H](/C=C/[C@@H](CCCC(=O)[O-])O[C@@H]2O[C@H](C(=O)[O-])[C@@H](O)[C@H](O)[C@H]2O)[C@@H](O)C[C@H]1O
- H(+) (MNXM1; mnx:PROTON), H, charge 1, SMILES [H+]
- UDP-alpha-D-glucuronate (MNXM1104890; chebi:58052), C15H19N2O18P2, charge -3, SMILES O=C1C=CN([C@@H]2O[C@H](COP(=O)([O-])OP(=O)([O-])O[C@H]3O[C@H](C(=O)[O-])[C@@H](O)[C@H](O)[C@H]3O)[C@@H](O)[C@H]2O)C(=O)N1
- 5-epi-5-F2t-IsoP (MNXM38109; chebi:229787), C20H33O5, charge -1, SMILES CCCCC/C=C\C[C@@H]1[C@H](/C=C/[C@H](O)CCCC(=O)[O-])[C@@H](O)C[C@H]1O

The same reaction in each source database:
- Rhea 79911: 5-epi-5-F2t-IsoP + UDP-alpha-D-glucuronate = 5-epi-5-F2t-IsoP-glucuronide + UDP + H(+)
